Sequence of events in ATM→ ATR dependent signaling of DSBs in S/G2 cells
"ATR activation in response to ionizing radiation: still ATM territory". Myriam Cuadrado, et al. Cell Div. 2006;1:7-7. PMC1475580, F1

Sequence of events in ATM→ ATR dependent signaling of DSBs in S/G2 cells. (1) Recuitment of the MRN complex to the DSB. (2) Recuitment/activation of ATM to DSBs. (3) ATM dependent stimulation of the Mre11-dependent 5' to 3' nuclease activity. (4) Generation of ssDNA. (5) Recruitment of RPA to the generated ssDNA. (6) Recruitment of the ATRIP/ATR complex to ssDNA-bound RPA. (7) ATR dependent activation of Chk1. (8) Inhibition of the specific CDK activity responsible for S and/or G2/M progression; in other words, execution of the checkpoint. (9) Control of the ssDNA/RPA/ATR pathway by CDK activity. The numbers followed by an asterisk (3,4 and 9) point to the less understood concepts of the model: (3)* How does ATM stimulate Mre11 nuclease activity? (4)* To what extent is Mre11 nuclease activity responsible for the ssDNA generation in response to IR-induced DSBs? And, most importantly; (9)* how does CDK activity "preactivate" the ATR/Chk1 pathway?

Candidate Homo sapiens genes, from OCR of the figure and alias matching: ATM, ATRIP, ATR
